A KEGG ortholog group

Functional classification
- KEGG Orthology (KO) > Brite Hierarchies > Protein families: genetic information processing > Proteasome
- Proteasome > Eukaryotic proteasome > Assembling factors > Assembling chaperones

This ortholog is proteasome chaperone 4.
KEGG ortholog K11882
Symbol: POC4

Genes in model organisms
- Saccharomyces cerevisiae (budding yeast): POC4

References
- Yashiroda H et al. Crystal structure of a chaperone complex that contributes to the assembly of yeast 20S proteasomes. Nat Struct Mol Biol 15:228-36 (2008) doi:10.1038/nsmb.1386
